CDC27 (cell division cycle 27 homolog (S. cerevisiae))
Signalling relations curated in SPIKE. Organism: Homo sapiens.

- Member of: APC/C (complex)
- Interacts with: NCK1 [PMID 17474147]; NEK2 (Y2H) [PMID 16648845, 17145710]; FBXO5 (IP) [PMID 17719540]; GRB2 [PMID 17474147]; SKIL [PMID 11691834]; MTTP [PMID 17474147]; ANAPC2 (Y2H) [PMID 17145710]; MAD2L2 (IP) [PMID 17719540]; CDC16 (Y2H) [PMID 17145710]; FYN [PMID 17474147]; ANAPC5 (IP) [PMID 16189514]; MAD2L1 (IP) [PMID 16189514]; SMAD2 [PMID 11691834]; SMAD3 (IP) [PMID 11691834, 16189514]; SLK [PMID 17474147]; FZR1 (IP) [PMID 18662541]; HOXC10 (IP) [PMID 16189514]; PIN1 (IP) [PMID 16713569]; PIK3R1 [PMID 17474147]; BUB1B (IP) [PMID 16189514]; CDC20 (IP) [PMID 16189514]; ABL1 [PMID 17474147]; CDC23 (Y2H) [PMID 17145710]